# D-serine dehydratase
KEGG ortholog K01753
Symbol: dsdA
EC: 4.3.1.18

Reactions catalysed:
* D-Serine <=> Pyruvate + Ammonia (R00221)

Pathways:
* Glycine, serine and threonine metabolism (map00260)
* D-Amino acid metabolism (map00470)
* Metabolic pathways (map01100)

Functional classification:
* Enzymes > 4. Lyases > 4.3  Carbon-nitrogen lyases > 4.3.1  Ammonia-lyases > 4.3.1.18  D-serine ammonia-lyase

Genes in model organisms:
* Escherichia coli K-12 MG1655: dsdA
* Bacillus subtilis subsp. subtilis 168: dsdA
* Pseudomonas aeruginosa PAO1: dsdA

Cross-references:
* COG: COG3048
* GO: 0008721

References:
* Marceau M et al. D-serine dehydratase from Escherichia coli. DNA sequence and identification of catalytically inactive glycine to aspartic acid variants. J Biol Chem 263:16926-33 (1988) PMID:3053699
